# 6-(3,3-Dimethylallyl)chrysin
KEGG compound C11324
Also called: 6-(3,3-DMA)chrysin

Properties:
- Formula: C20H18O4
- Exact mass: 322.1205
- Mol weight: 322.3545

Classification:
- Lipids > PK  Polyketides > PK12 Flavonoids > PK1211 Flavones and Flavonols

Cross-references:
- PubChem: 13499
- ChEBI: 2161
- NIKKAJI: J1.496.152F
